Organism: Sus scrofa
Source: PhosphoSitePlus kinase-substrate dataset
Notation: residue and position, then seven residues on each side, with modifiable residues in lower case

Substrates (1):
- MYO6 (myosin VI): T406 TAGGAKGtVIKVPLK in Myosin_head (in vitro, human kinase)

Kinase: PAK3 (p21 (RAC1) activated kinase 3)
